L-leucine biosynthesis in Polynucleobacter necessarius subsp. necessarius (strain STIR1)

Class: Amino-acid biosynthesis

Sub-pathway: L-leucine from 3-methyl-2-oxobutanoate
Step 1 of 4: 2-isopropylmalate synthase, gene leuA (Pnec_0815), UniProt B1XUJ3, EC 2.3.3.13
  3-methyl-2-oxobutanoate + acetyl-CoA + H2O = (2S)-2-isopropylmalate + CoA + H(+) [RHEA:21524]
  Cofactors: Mn(2+)
  Location: Cytoplasm
  Evidence for the pathway: by sequence model
Step 2 of 4: 3-isopropylmalate dehydratase large subunit, gene leuC (Pnec_1057), UniProt B1XV55, EC 4.2.1.33
  (2R,3S)-3-isopropylmalate = (2S)-2-isopropylmalate [RHEA:32287]
  Cofactors: [4Fe-4S] cluster
  Function: Catalyzes the isomerization between 2-isopropylmalate and 3-isopropylmalate, via the formation of 2-isopropylmaleate.
  Evidence for the pathway: by sequence model
Step 2 of 4: 3-isopropylmalate dehydratase small subunit, gene leuD (Pnec_1055), UniProt B1XV53, EC 4.2.1.33
  (2R,3S)-3-isopropylmalate = (2S)-2-isopropylmalate [RHEA:32287]
  Evidence for the pathway: by sequence model
